Relations of Homo sapiens ALDOA in Comparative Toxicogenomics Database, through Pathway Commons
This database curates links between chemicals and genes. Its gene-to-gene pairs are inferred by rule, often only because both genes are linked to the same chemical, so the cited papers may not show a direct effect.

ALDOA has its expression controlled by BMP4 [PMID 34480604]; EGF [PMID 34480604]; FGF1 [PMID 34480604]; FGF2 [PMID 34480604, 37664457]; FGF9 [PMID 34480604]; HGF [PMID 34480604]; HIF1A [PMID 8816435, 8955077, 9436976, 11739637, 14645546]; INHBA [PMID 34480604]; INS [PMID 28628672]; WNT3A [PMID 34480604].
ALDOA has its state changed by ALDH2 [PMID 20043646, 25263579]; APP [PMID 17964426, 20043646]; AQP7 [PMID 11972053, 32406909]; AQP9 [PMID 11972053, 19341753, 32406909]; AS3MT [PMID 28537708, 32406909]; BGN [PMID 20043646, 35234341]; CA1 [PMID 14534351, 23720494]; CP [PMID 12572680, 20043646]; CTSL [PMID 23968587, 32406909]; EGF [PMID 1502195, 14534351]; FLOT1 [PMID 22669515, 25895662]; FLOT2 [PMID 22669515, 25895662]; GSTO1 [PMID 16930657, 32406909]; HSPA1B [PMID 14534351, 16513158]; IFNA1 [PMID 14534351, 16005709]; IFNA13 [PMID 14534351, 16005709]; IFNG [PMID 14534351, 19306086]; IL1A [PMID 1502195, 9278552, 14534351]; IL1B [PMID 1502195, 14534351]; IL6 [PMID 14534351, 16513158, 20471814, 21333594]; LEP [PMID 10965932, 14534351]; MCOLN1 [PMID 14534351, 20864526]; MIR182 [PMID 14534351, 22045813]; MIR183 [PMID 14534351, 22045813]; MIR96 [PMID 14534351, 22045813].
ALDOA has its state changed by NBDY [PMID 14534351, 23720494]; NGB [PMID 14534351, 19154338]; OGA; OTUB1 [PMID 20043646, 35234341]; PNP [PMID 12928150, 19248796, 32406909]; PPCDC [PMID 14534351, 23720494]; PSEN1 [PMID 14534351, 21239495]; SLC11A2 [PMID 14534351, 19306086]; SLC30A1 [PMID 14534351, 18615482]; SLC30A2 [PMID 14534351, 17065149, 17126599, 17349999, 19494234, 19496757]; SLC30A3 [PMID 14534351, 17349999]; SLC30A5 [PMID 14534351, 17234632]; SLC30A8 [PMID 14534351, 16984975]; SLC39A1 [PMID 11301334, 12888280, 14525987, 14534351, 15322118, 17126599 and 1 more]; SLC39A4 [PMID 12801924, 14534351, 14709598, 15322118, 17126599, 17202136]; SLC39A6 [PMID 12839489, 14534351, 17126599, 18272141]; SLC39A8 [PMID 14534351, 18390834]; SLC7A11 [PMID 20043646, 35234341]; SLCO1B1 [PMID 16479312, 32406909]; TNF [PMID 7532385, 14534351, 16513158, 19306086]; TRPM7 [PMID 14534351, 30770447]; TRPV5 [PMID 14534351, 23968883]; TRPV6 [PMID 14534351, 21146870].
ALDOA is affected by (-)-epigallocatechin 3-gallate [PMID 31195006]; 1,10-phenanthroline [PMID 19502547]; 14-Deoxy-11,12-didehydroandrographolide [PMID 22101062]; 17beta-hydroxy-17-methylestra-4,9,11-trien-3-one [PMID 17010196]; 3-isobutyl-1-methyl-7H-xanthine [PMID 28628672]; 4,4'-sulfonyldiphenol [PMID 31121516]; 4-hydroxynon-2-enal; Arsenic [PMID 21291286]; Arsenic Trioxide [PMID 15894607]; Bisphenol B [PMID 34186270]; CD437 [PMID 12958071]; CGP 52608 [PMID 28238834]; CHIR 99021 [PMID 34480604]; D-Fructose 1,6-bisphosphate; Delta(9)-tetrahydrocannabinol [PMID 18163980]; FR900359 [PMID 37730182]; L-ascorbic acid [PMID 34480604]; L-ascorbic acid 2-phosphate [PMID 34480604]; Macrosphelide A; Selenium [PMID 19244175]; Vitamin E [PMID 19244175]; XAV939 [PMID 34480604]; Yessotoxin [PMID 30679557]; Zinc deficiency; acetylsalicylic acid [PMID 15928584].
ALDOA is affected by aflatoxin B1 [PMID 27153756]; all-trans-retinoic acid [PMID 15894607, 33167477]; antimycin A [PMID 33512557]; aristolochic acid A [PMID 33212167]; arotinoid acid [PMID 34480604]; arsenite(3-) [PMID 32406909]; atrazine [PMID 22378314]; azoxystrobin [PMID 33512557]; beauvericin [PMID 29203277]; benzo[a]pyrene [PMID 17292933, 27901495]; bis(2-ethylhexyl) phthalate [PMID 21318169, 31163220]; bisphenol A [PMID 28628672, 30903817, 35999755, 37664457]; bisphenol F [PMID 34186270]; butan-1-ol [PMID 29432896]; cadmium atom [PMID 10866824]; cadmium dichloride [PMID 24794047, 25596134]; caffeine [PMID 35688186]; carbamazepine [PMID 25979313]; chloroacetaldehyde [PMID 25596134]; chloropicrin [PMID 26352163, 28476498]; cidofovir anhydrous [PMID 25596134]; cisplatin [PMID 25596134]; clodronic acid [PMID 25596134]; cobalt dichloride [PMID 17553155, 19320972, 19502547, 22202117, 22537771, 24386269]; cobalt(2+) sulfate [PMID 19502547].
ALDOA is affected by copper(II) chloride [PMID 17211630]; copper(II) oxide [PMID 25470785]; cortisol [PMID 34480604]; crocidolite asbestos [PMID 29553831]; curcumin [PMID 16880289]; cyclosporin A [PMID 21163907, 21632981, 25562108, 25596134]; cylindrospermopsin [PMID 27494769]; decabromodiphenyl ether [PMID 31675489]; dexamethasone [PMID 28628672]; diazinon [PMID 22964155]; diethyl maleate [PMID 34480604]; dioxygen [PMID 10866824, 11739637, 19502547, 20042640, 20880076, 25596134]; dipotassium bis[mu-tartrato(4-)]diantimonate(2-) trihydrate [PMID 28713220]; dopamine [PMID 24675778]; endosulfan [PMID 26615145]; enzyme inhibitor [PMID 23301498]; ethanol [PMID 29432896]; ethyl methanesulfonate [PMID 23649840]; fructose-1,6-diphosphate; ibuprofen [PMID 25596134]; ifosfamide [PMID 25596134]; indometacin [PMID 28628672]; ivermectin [PMID 32959892]; lead(0) [PMID 28903495]; methotrexate [PMID 24736981].
ALDOA is affected by methyl methanesulfonate [PMID 23649840]; obeticholic acid [PMID 27939613]; okadaic acid [PMID 19397276]; perfluorooctane-1-sulfonic acid [PMID 27153767]; quercetin [PMID 17292933]; retinoid [PMID 28886987]; ribonucleotide; sarin [PMID 19522546]; silicon dioxide [PMID 25895662]; sodium arsenite [PMID 15899475, 28713220]; sunitinib [PMID 31533062]; thifluzamide [PMID 33512557]; thimerosal [PMID 27188386]; torkinib [PMID 30679557]; trichostatin A [PMID 24935251, 27188386]; triclosan [PMID 30510588]; triphenyltin analog [PMID 31634547]; valproic acid [PMID 23179753, 29154799]; vorinostat [PMID 27188386]; zinc dichloride [PMID 22202117].
ALDOA is in a complex with G3BP1; RORA.